MNXR160101: Short O-antigen polysaccharide consisting of 15 repeat units group O:6 14 to lipopolysaccharide ligase

Reaction: Periplasmic lipopolysaccharide group O:6 14 with a short O antigen polysaccharide + undecaprenyl diphosphate = Periplasmic O antigen group O:6 14 polysaccharide with a short chain length (15 repeat units) + Core oligosaccharide lipid A
Not balanced or not checked.
Compounds:
- Periplasmic lipopolysaccharide group O:6 14 with a short O antigen polysaccharide (MNXM1092195; biggM:LPS6_14_ST)
- undecaprenyl diphosphate (MNXM1364680; chebi:53042), C55H92O7P2, charge 0, SMILES CC(C)=CCCC(C)=CCCC(C)=CCCC(C)=CCCC(C)=CCCC(C)=CCCC(C)=CCCC(C)=CCCC(C)=CCCC(C)=CCCC(C)=CCOP(=O)(O)OP(=O)(O)O
- Periplasmic O antigen group O:6 14 polysaccharide with a short chain length (15 repeat units) (MNXM1092403; biggM:OA6_14_ST)
- Core oligosaccharide lipid A (MNXM47647; biggM:colipa), C176H307N2O100P4, charge -7, SMILES CCCCCCCCCCCCCC(=O)OC(CCCCCCCCCCC)CC(=O)OC1C(NC(=O)CC(CCCCCCCCCCC)OC(=O)CCCCCCCCCCC)C(OCC2OC(OP(=O)([O-])O)C(NC(=O)CC(O)CCCCCCCCCCC)C(OC(=O)CC(O)CCCCCCCCCCC)C2O)OC(COC2(C(=O)[O-])CC(OC3(C(=O)[O-])CC(OC4(C(=O)[O-])CC(O)C(O)C(C(O)CO)O4)C(OC4OC(C)C(O)C(O)C4O)C(C(O)CO)O3)C(OC3OC(C(O)CO)C(OP(=O)([O-])O)C(OC4OC(C(O)COC5OC(C(O)CO)C(O)C(O)C5O)C(OP(=O)([O-])O)C(OC5OC(COC6OC(CO)C(O)C(O)C6O)C(O)C(OC6OC(CO)C(O)C(O)C6OC6OC(COC7OC(C(O)CO)C(O)C(O)C7O)C(O)C(O)C6O)C5O)C4O)C3O)C(C(O)CO)O2)C1OP(=O)([O-])O

The same reaction in each source database:
- BiGG OA6_14LST (Short O-antigen polysaccharide consisting of 15 repeat units group O:6 14 to lipopolysaccharide ligase): H+ + Undecaprenyl diphosphate + Periplasmic lipopolysaccharide group O:6 14 with a short O antigen polysaccharide = Core oligosaccharide lipid A + Periplasmic O antigen group O:6 14 polysaccharide with a short chain length (15 repeat units)
